Reaction: H2O + 3'-L-Valyl-floxuridine <-> L-Valine + 5-Fluorodeoxyuridine (SABIO-RK)

Homo sapiens: alpha-amino-acid esterase (EC 3.1.1.43), BPHL (Q86WA6). Source: Nucleoside ester prodrug substrate specificity of liver carboxylesterase (PMID 16223870).
  - 3'-L-Valyl-floxuridine + H2O => 5-Fluorodeoxyuridine + L-Valine; rate law Michaelis-Menten; recombinant; pH 7.4, 37 °C; concentration(3'-L-Valyl-floxuridine) 4e-05 to 0.006 M, kcat/Km(3'-L-Valyl-floxuridine) 1.828e+04 M^-1 s^-1, kcat 17.37 s^-1, concentration(unknown compound) 0.000103 mg/ml, Km(3'-L-Valyl-floxuridine) 0.00095 M
Sus scrofa: carboxylesterase (EC 3.1.1.1), Q29550. Source: Nucleoside ester prodrug substrate specificity of liver carboxylesterase (PMID 16223870).
  - H2O + 3'-L-Valyl-floxuridine => L-Valine + 5-Fluorodeoxyuridine; tissue liver; pH 7.4, 37 °C; concentration(unknown compound) 0.044 mg/ml, Km(3'-L-Valyl-floxuridine) 0.00287 ± 0.00023 M, concentration(3'-L-Valyl-floxuridine) 7.8e-05 to 0.005 M, kcat 0.065 ± 0.001667 s^-1, Vmax 3.167e-06 ± 1.667e-07 mol s^-1 g^-1, kcat/Km(3'-L-Valyl-floxuridine) 21.67 M^-1 s^-1